A glycan

Properties
  Mass: 1207.1 (Cer)
  Composition: (Gal)2 (Glc)1 (GlcNAc)1 (LFuc)1 (Neu5Ac)1 (S)1 (Cer)1

Classification
  Blood groups and carbohydrate antigens [br08110.html] > Lewis blood group
  Glycan epitopes [br08111.html]

This glycan is (Gal)2 (Glc)1 (GlcNAc)1 (LFuc)1 (Neu5Ac)1 (S)1 (Cer)1.
KEGG glycan G10246

Cross-references
  GlyTouCan: G85894LP
  JCGGDB: JCGG-STR015265

References
  Hemmerich S et al. Structure of the O-glycans in GlyCAM-1, an endothelial-derived ligand for L-selectin. J Biol Chem 270:12035-47 (1995) PMID:7538131
